MNXR129538: deoxycytidine kinase

Reaction: zalcitabine (MNXM13275) + H(+) (MNXM1) + ATP (MNXM3) = L-ddCMP (MNXM164868) + ADP (MNXM40333)
Mass and charge balanced.
EC numbers: 2.7.1.74 (deoxycytidine kinase)

The same reaction in each source database:
- SABIO-RK 10230: ATP + Zalcitabine = ADP + L-ddCMP
